Pathway figure: Regulation of convergence and extension movements during vertebrate gastrulation by the Wnt/PCP pathway
Paper: Regulation of convergence and extension movements during vertebrate gastrulation by the Wnt/PCP pathway. Isabelle Roszko, et al. Semin Cell Dev Biol. ;20(8):986-997. PMC2796982, F3
Automatic matches of the figure's words to Homo sapiens gene names (unchecked): FZD3, VANGL2, WNT1, DAAM1, RHO, APC, CTNNB1, CDC42

Caption: See text for details
